Epor: innate immunity interactions
Curated in InnateDB. Organism: Mus musculus.

BTK physically interacts with Epor (physical interaction). coimmunoprecipitation, fibroblast, kidney, PMID 15007095
Complex of 3 interactors (physical association). pull down, lymphocyte, bone marrow cell line, PMID 9573010
Epor interacts with Cish (physical association). anti bait coimmunoprecipitation, PMID 7796808; coimmunoprecipitation, PMID 7796808; affinity chromatography technology, PMID 12441334
Epor interacts with Jub (physical association). two hybrid, PMID 10330178
Epor physically interacts with Jak2 (physical interaction). coimmunoprecipitation, lymphocyte, bone marrow cell line, PMID 8068943; in-gel kinase assay, lymphoblast, bone marrow cell line, PMID 8068943; coimmunoprecipitation, pro-B cell, peripheral blood, PMID 10882725; coimmunoprecipitation, T cell, T-lymphocyte cell line, PMID 7781605; affinity chromatography technology, PMID 8343951
Epor physically interacts with Jak2 (physical interaction; Jak2 as enzyme, Epor as enzyme target). coimmunoprecipitation, lymphocyte, bone marrow cell line, PMID 8068943; in-gel kinase assay, lymphoblast, bone marrow cell line, PMID 8068943; coimmunoprecipitation, pro-B cell, peripheral blood, PMID 10882725; coimmunoprecipitation, T cell, T-lymphocyte cell line, PMID 7781605; affinity chromatography technology, PMID 8343951
Epor physically interacts with Socs3 (physical interaction). coimmunoprecipitation, pro-B cell, peripheral blood, PMID 10882725
Lyn interacts with Epor (physical association). anti bait coimmunoprecipitation, lymphocyte, bone marrow cell line, PMID 9573010; pull down, lymphocyte, bone marrow cell line, PMID 9573010; far western blotting, lymphocyte, bone marrow cell line, PMID 9573010
Phosphorylation of Epor by Lyn (phosphorylation reaction; Lyn as enzyme, Epor as enzyme target). protein kinase assay, lymphocyte, bone marrow cell line, PMID 9573010
Vcp interacts with Epor (physical association). anti bait coimmunoprecipitation, erythroleukemia cell line, PMID 11086075